RHEA:54648: ent-8alpha-hydroxylabd-13-en-15-yl diphosphate synthase

Enzyme classification: EC 4.2.1.173, ent-8alpha-hydroxylabd-13-en-15-yl diphosphate synthase
Equation: ent-8alpha-hydroxylabd-13-en-15-yl diphosphate = (2E,6E,10E)-geranylgeranyl diphosphate + H2O
Participants:
- ent-8alpha-hydroxylabd-13-en-15-yl diphosphate [ent-copal-8-ol diphosphate(3−)]: CHEBI:138223; formula C20H35O8P2, charge -3; SMILES C/C(=C\COP(=O)([O-])OP(=O)([O-])[O-])CC[C@H]1[C@]2(C)CCCC(C)(C)[C@H]2CC[C@]1(C)O
- (2E,6E,10E)-geranylgeranyl diphosphate [2-trans,6-trans,10-trans-geranylgeranyl diphosphate(3−)]: CHEBI:58756; formula C20H33O7P2, charge -3; SMILES CC(C)=CCC/C(C)=C/CC/C(C)=C/CC/C(C)=C/COP(=O)([O-])OP(=O)([O-])[O-]
- H2O [water]: CHEBI:15377; formula H2O, charge 0; SMILES O
Reaction SMILES (left to right): [H][C@]12CC[C@](C)(O)[C@@H](CC/C(C)=C/COP(=O)([O-])OP(=O)([O-])[O-])[C@]1(C)CCCC2(C)C>>CC(C)=CCC/C(C)=C/CC/C(C)=C/CC/C(C)=C/COP(=O)([O-])OP(=O)([O-])[O-].[H]O[H]
Status: approved, chemically balanced.
Cross-references: MetaCyc RXN-18891; KEGG R11820

Enzymes curated in Swiss-Prot (1 proteins, 1 organisms):
- Salvia miltiorrhiza (Chinese sage): CPS4, Ent-8-alpha-hydroxylabd-13-en-15-yl diphosphate synthase CPS4, chloroplastic (A0A0U2D9C5; physiological direction right-to-left; experimental; PMID:26077765)

Literature: PMID:26077765
